Pathway: L-histidine biosynthesis
Organism: Escherichia coli O157:H7 (strain EC4115 / EHEC)

Class: Amino-acid biosynthesis

Sub-pathway: L-histidine from 5-phospho-alpha-D-ribose 1-diphosphate
Step 1 of 9: ATP phosphoribosyltransferase, gene hisG (ECH74115_2952), UniProt B5YU75, EC 2.4.2.17
  1-(5-phospho-beta-D-ribosyl)-ATP + diphosphate = 5-phospho-alpha-D-ribose 1-diphosphate + ATP [RHEA:18473]
  Cofactors: Mg(2+)
  Regulation: Feedback inhibited by histidine.
  Location: Cytoplasm
  Evidence for the pathway: by sequence model
Step 4 of 9: 1-(5-phosphoribosyl)-5-[(5-phosphoribosylamino)methylideneamino] imidazole-4-carboxamide isomerase, gene hisA (ECH74115_2957), UniProt B5YU80, EC 5.3.1.16
  1-(5-phospho-beta-D-ribosyl)-5-[(5-phospho-beta-D-ribosylamino)methylideneamino]imidazole-4-carboxamide = 5-[(5-phospho-1-deoxy-D-ribulos-1-ylimino)methylamino]-1-(5-phospho-beta-D-ribosyl)imidazole-4-carboxamide [RHEA:15469]
  Location: Cytoplasm
  Evidence for the pathway: by sequence model
Step 5 of 9: Imidazole glycerol phosphate synthase subunit HisF, gene hisF (ECH74115_2958), UniProt B5YU81, EC 4.3.2.10
  5-[(5-phospho-1-deoxy-D-ribulos-1-ylimino)methylamino]-1-(5-phospho-beta-D-ribosyl)imidazole-4-carboxamide + L-glutamine = D-erythro-1-(imidazol-4-yl)glycerol 3-phosphate + 5-amino-1-(5-phospho-beta-D-ribosyl)imidazole-4-carboxamide + L-glutamate + H(+) [RHEA:24793]
  Location: Cytoplasm
  Function: IGPS catalyzes the conversion of PRFAR and glutamine to IGP, AICAR and glutamate. The HisF subunit catalyzes the cyclization activity that produces IGP and AICAR from PRFAR using the ammonia provided by the HisH subunit.
  Evidence for the pathway: by sequence model
Step 7 of 9: Histidinol-phosphate aminotransferase, gene hisC (ECH74115_2954), UniProt B5YU77, EC 2.6.1.9
  L-histidinol phosphate + 2-oxoglutarate = 3-(imidazol-4-yl)-2-oxopropyl phosphate + L-glutamate [RHEA:23744]
  Cofactors: pyridoxal 5'-phosphate
  Evidence for the pathway: by sequence model
